Ddx19a: innate immunity interactions
Curated in InnateDB. Organism: Mus musculus.

Eed physically associates with Ddx19a (physical association). coimmunoprecipitation, stem cell, embryo, PMID 24457600